EC 3.4.21.90: togavirin

Reaction catalysed:
- Autocatalytic release of the core protein from the N-terminus of the togavirus structural polyprotein by hydrolysis of a -Trp-|-Ser- bond
Other names: NsP2 proteinase; Sindbis virus protease
Comments:
- Once released, the core protein does not retain catalytic activity.
- Belongs to peptidase family S3.
Class: Hydrolases (EC 3.-.-.-) > Acting on peptide bonds (peptidases) (EC 3.4.-.-) > Serine endopeptidases (EC 3.4.21.-)

Swiss-Prot proteins (35 in 32 organisms):
- Alphavirus salmon subtype 1 (SAV1) (Salmon pancreas disease virus subtype 1): Q8JJX0
- Alphavirus salmon subtype 2 (SAV2) (Sleeping disease virus): Q8QL52
- Alphavirus salmon subtype 3 (SAV3) (Norwegian salmonid alphavirus): Q53AM4
- Aura virus (AURAV): Q86925
- Barmah forest virus (BFV): P89946
- Chikungunya virus (strain 37997) (CHIKV): Q5XXP3
- Chikungunya virus (strain Nagpur) (CHIKV): Q5WQY5
- Chikungunya virus (strain S27-African prototype) (CHIKV): P0DOK1, Q8JUX5
- Eastern equine encephalitis virus (EEEV) (Eastern equine encephalomyelitis virus): P08768
- Eastern equine encephalitis virus (strain Florida 91-469) (EEEV) (Eastern equine encephalomyelitis virus): Q4QXJ7
- Eastern equine encephalitis virus (strain PE-0.0155) (EEEV) (Eastern equine encephalomyelitis virus): Q306W5
- Eastern equine encephalitis virus (strain PE-3.0815) (EEEV) (Eastern equine encephalomyelitis virus): Q306W7
- Eastern equine encephalitis virus (strain va33[ten broeck]) (EEEV) (Eastern equine encephalomyelitis virus): P27284
- Getah virus (GETV): Q5Y388
- Mayaro virus (strain Brazil) (MAYV): Q8QZ72
- Middelburg virus: Q80S27
- O'nyong-nyong virus (strain Gulu) (ONNV): P22056
- O'nyong-nyong virus (strain Igbo Ora) (ONNV) (Igbo Ora virus): O90371
- O'nyong-nyong virus (strain SG650) (ONNV): O90369
- Ross river virus (strain NB5092) (RRV): P13890
- Ross river virus (strain T48) (RRV): P08491
- Sagiyama virus (SAGV): Q9JGK8
- Semliki forest virus (SFV): P0DJZ6, P03315
- Sindbis virus (SINV): P0DOK0, P03316
- Sindbis virus subtype Ockelbo (strain Edsbyn 82-5) (OCKV) (Ockelbo virus): P27285
- Venezuelan equine encephalitis virus (strain 3880) (VEEV): P36329
- Venezuelan equine encephalitis virus (strain Everglades Fe3-7c) (VEEV): P36330
- Venezuelan equine encephalitis virus (strain Mena II) (VEEV): P36331
- Venezuelan equine encephalitis virus (strain P676) (VEEV): P36332
- Venezuelan equine encephalitis virus (strain TC-83) (VEEV): P05674
- Venezuelan equine encephalitis virus (strain Trinidad donkey) (VEEV): P09592
- Western equine encephalitis virus (WEEV): P13897
